An enzyme

This enzyme is Transferred to 3.4.25.1.
EC 3.4.22.21
Class: Hydrolases > Acting on peptide bonds (peptidases) > Cysteine endopeptidases

Comment
- Transferred entry: yeast cysteine proteinase E. Now EC 3.4.25.1, proteasome endopeptidase complex

History
- EC 3.4.22.21 created 1989, deleted 1992
